Reaction: 1,2-Diacyl-sn-glycerol(18:2(9Z,12Z)/20:5(5Z,8Z,11Z,14Z,17Z)) (MNXM1091559) + Phosphatidylethanolamine(18:0/18:2(9Z,12Z)) (MNXM1093869) = Triacylglycerol (18:2(9Z,12Z)/20:5(5Z,8Z,11Z,14Z,17Z)/18:2(9Z,12Z)) (MNXM1094223) + 1-octadecanoyl-sn-glycero-3-phosphoethanolamine (MNXM722840)
Not balanced or not checked.

The same reaction in each source database:
- BiGG: 1-Acyl-sn-glycero-3-phosphoethanolamine (n-C18:0) + Triacylglycerol (18:2(9Z,12Z)/20:5(5Z,8Z,11Z,14Z,17Z)/18:2(9Z,12Z)) = 1,2-Diacyl-sn-glycerol(18:2(9Z,12Z)/20:5(5Z,8Z,11Z,14Z,17Z)) + Phosphatidylethanolamine(18:0/18:2(9Z,12Z))

Names: Phospholipid: diacylglycerol acyltransferase (18:2(9Z,12Z)/20:5(5Z,8Z,11Z,14Z,17Z)/18:2(9Z,12Z))

Source identifiers: BiGG PLDAGAT_LNA_EPA_LNA_PE_12_c
MetaNetX MNXR161558
